Large portion of the astrocyte proteome is dedicated to perivascular endfeet, including critical components of the electron transport chain
A large portion of the astrocyte proteome is dedicated to perivascular endfeet, including critical components of the electron transport chain. Jesse A Stokum, et al. J Cereb Blood Flow Metab. 2021 Oct;41(10):2546-2560. PMC8504955, F3

Differential expression of metabolic pathways in endfoot versus somata. Diagram of the glycolytic pathway (green highlight), tricarboxylic acid cycle (purple highlight), electron transport chain (yellow highlight), and glycogen and glutamate pathways; protein abbreviations are depicted for each metabolic step, and colored tags depict differences in abundance between endfeet and somata, per the key in the upper right; if no difference was reported between endfeet and somata, an encircled B is depicted beside the protein name.

Possible Homo sapiens genes, matched automatically to the figure's text: PFKM, PFKP, PFKL, ALDOC, ENO1, ENO2, MT-ND4L, PGM1, NDUFB8, NDUFS6, NDUFAF2, COXFA4L2, NDUFA1, UGP2, AGL, MDH1, MDH2, ACO1, ACO2, COX15, COX5A, COX7A1, COA3, COA7, GAD2, IDH3B, SDHA, SDHB, SDHC, OGDH, DLST
Possible Mus musculus genes, matched automatically to the figure's text: Pfkm, Pfkp, Pfkl, Aldoc, Eno1, Eno2, mt-Nd4l, Pgm1, Ndufb8, Ndufs6, Ndufaf2, Coxfa4l2, Ndufa1, Ugp2, Agl, Mdh1, Mdh2, Aco1, Aco2, Cox15, Cox5a, Cox7a1, Coa3, Coa7, Gad2, Idh3b, Sdha, Sdhb, Sdhc, Ogdh, Dlst
